# MLH3
Organism: Homo sapiens
Identifier: Q9UHC1
Protein name: DNA mismatch repair protein Mlh3

Regulation collected from pathway and interaction resources:
1. AR (Androgen receptor) regulates transcription of MLH3 [HTRIdb; PMID 20610535]
2. MYCN (N-myc proto-oncogene protein) induces transcription of MLH3 [HTRI, HTRIdb, DoRothEA confidence D; PMID 16093321]
3. Binding partners, no direction known: MLH1 [BioGRID, HINT, HPRD, IntAct, Lit-BM-17; PMID 24443562, 11292842, 27229929, 33961781, 10615123]; MSH4 [HINT, HPRD; PMID 12095912, 32814904]

Intercellular roles and location: intracellular